Reaction: NAD+ + (+)-Borneol <-> NADH + H+ + (+)-Camphor (SABIO-RK)
Pathways: Biosynthesis of secondary metabolites; Monoterpenoid biosynthesis
KEGG Reaction: R02944